Reaction catalysed:
- O-phospho-L-serine + L-glutamate = N-[(2S)-2-amino-2-carboxyethyl]-L-glutamate + phosphate + H(+)
Rhea reactions: O-phospho-L-serine + L-glutamate = N-[(2S)-2-amino-2-carboxyethyl]-L-glutamate + phosphate + H(+) (RHEA:52384)
Cofactors recorded on its proteins: pyridoxal 5'-phosphate (20)
Pathways recorded on its proteins:
- Siderophore biosynthesis (20)

Swiss-Prot proteins (20 in 20 organisms):
- Cupriavidus metallidurans (strain ATCC 43123 / DSM 2839 / NBRC 102507 / CH34) (Ralstonia metallidurans): sbnA (Q44004)
- Ralstonia nicotianae (strain ATCC BAA-1114 / GMI1000) (Ralstonia solanacearum): sbnA (Q8XSQ0)
- Staphylococcus aureus (strain 04-02981): sbnA (D3ERF5)
- Staphylococcus aureus (strain COL): sbnA (Q5HJQ3)
- Staphylococcus aureus (strain ED98): sbnA (D0K799)
- Staphylococcus aureus (strain JH1): sbnA (A6TXQ1)
- Staphylococcus aureus (strain JH9): sbnA (A5INY7)
- Staphylococcus aureus (strain MRSA ST398 / isolate S0385): sbnA (D2N3G7)
- Staphylococcus aureus (strain MRSA252): sbnA (Q6GKI9)
- Staphylococcus aureus (strain MSSA476): sbnA (Q6GD09)
- Staphylococcus aureus (strain MW2): sbnA (Q7A1Z6)
- Staphylococcus aureus (strain Mu3 / ATCC 700698): sbnA (A7WX68)
- Staphylococcus aureus (strain Mu50 / ATCC 700699): sbnA (Q932K9)
- Staphylococcus aureus (strain N315): sbnA (Q99X99)
- Staphylococcus aureus (strain NCTC 8325 / PS 47): sbnA (Q2G1N3)
- Staphylococcus aureus (strain Newman): sbnA (A6QDA0)
- Staphylococcus aureus (strain TW20 / 0582): sbnA (D1GUM7)
- Staphylococcus aureus (strain USA300 / TCH1516): sbnA (A8YZ41)
- Staphylococcus aureus (strain USA300): sbnA (Q2FKE3)
- Staphylococcus aureus (strain bovine RF122 / ET3-1): sbnA (Q2YUU0)

This is EC 2.5.1.140, N-(2-amino-2-carboxyethyl)-L-glutamate synthase.
Other names: ACEGA synthase
Class: Transferases (EC 2.-.-.-) > Transferring alkyl or aryl groups, other than methyl groups (EC 2.5.-.-) > Transferring alkyl or aryl groups, other than methyl groups (EC 2.5.1.-)
Comments:
- The enzyme, characterized from the bacterium Staphylococcus aureus, is involved in the biosynthesis of the siderophore staphyloferrin B.
